RPS6KA1: pathway-derived functional interactions
Reactome functional interaction network. Organism: Homo sapiens.

- RPS6KA1 acts on [activation, catalysis] CREB1.
- RPS6KA1 acts on [activation] TSC1, TSC2.
- RPS6KA1 acts on [catalysis, same complex, shared input] AP2A1, AP2A2, AP2B1, AP2M1, AP2S1, CLTA, CLTC, L1CAM, SH3GL2.
- RPS6KA1 acts on [catalysis] CEBPB, MITF.
- RPS6KA1 is acted on by [activation, catalysis] MAPK1, MAPK3, MAPK7.
- RPS6KA1 is acted on by [activation] KIT, KITLG.
- RPS6KA1 is acted on by [catalysis] PDPK1.
- RPS6KA1 is acted on by [expression control] BATF, SPI1, USF1.
- RPS6KA1 is functionally linked, without direction, to [same reaction] MAPK11, MAPK14.